dhurrin degradation

Organisms with evidence: Sorghum bicolor
Source: PlantCyc 17.0

Steps:
1. dhurrin + H2O => (S)-4-hydroxymandelonitrile + D-glucopyranose (EC 3.2.1; RXN-9588)
   enzyme: dhurrinase2 β-glucosidase [Sorghum bicolor], encoded by Dhurrinase 2; evidence: PMID 15148317. Note: A cDNA clone was isolated from Sorghum bicolor, which encodes the enzyme dhurrinase β-glucosidase and shown to catalyze the substrate dhurrin
   enzyme: dhurrinase β-glucosidase [Sorghum bicolor], encoded by Dhr1. Note: An enzyme was isolated from 4 day old etiolated Sorghum bicolor shoots and purified, the enzyme catalyzed dhurrin to produce p-hydroxybenzaldehyde. This dhurrin β-glucosidase was purifed by sucrose density fractionation which also indicated that dhurrinase is particulate and mostly chloroplast associated.
2. (S)-4-hydroxymandelonitrile => 4-hydroxybenzaldehyde + hydrogen cyanide (EC 4.1.2.11; HYDROXYMANDELONITRILE-LYASE-RXN)
   enzyme: hydroxynitrile lyase [Sorghum bicolor], encoded by HNL; evidence: PMID 7948927. Note: A cDNA clone was isolated from Sorghum bicolor which encodes a heterotetrameric hydroxynitrile lyase. This is involved in the catabolism of the cyanagenic glycoside, dhurrin. It resembles serine carboxypeptidase family. HNL consists of two pairs of glycosylated cysteine linked A and B chains forming a heterotetramer.

Genes (3): Dhurrinase 2, Dhr1, HNL

Identifier: PWY-5976
Pathway class: Cyanogenic Glucoside Degradation
Linked pathways: hydrogen cyanide -> cyanide detoxification I
Expected taxonomic range: Viridiplantae
References: PMID 15148317, 7948927, 18539303, 9536065

Summary:
Cyanogenic glucosides are β-glucosides with α-hydroxynitriles, they are found in pteridophytes, gymnosperms and angiosperms. They play a role in plant defense. hydrogen cyanide is released from the hydroxylnitriles after hydrolysis of the cyanogenic glucosides. This is toxic to respiring organisms [PMID 18539303]. Sorghum bicolor has two cyanogenic β-glucosidases which hydrolyse the cyanogenic glucosides into the glucoside and aglycone [PMID 9536065].
